Ppp6c: innate immunity interactions
Curated in InnateDB. Organism: Mus musculus.

- Map3k7 interacts with Ppp6c (physical association). anti bait coimmunoprecipitation, fibroblast, dermis, PMID 19955178
- Ripk1 interacts with Ppp6c (physical association). anti bait coimmunoprecipitation, fibroblast, dermis, PMID 19955178
- Tab2 interacts with Ppp6c (physical association). anti bait coimmunoprecipitation, fibroblast, dermis, PMID 19955178